cleaved-lipoprotein-signal-peptide (cpd28474) in ModelSEED biochemistry

MetaCyc cleaved-lipoprotein-signal-peptide

Formed in:
- H2O + Prolipoproteins <=> Lipoproteins + cleaved-lipoprotein-signal-peptide (rxn18136, EC 3.4.23.36)
Consumed in:
- H2O + cleaved-lipoprotein-signal-peptide <=> Peptides (rxn26040, EC 3.4.21.-)